Pathway figure: De novo lipogenesis pathway
Paper: De Novo Lipogenesis in Clear Cell Renal Cell Carcinoma: Mechanistic Insights and Therapeutic Implications. Kha Cong Le Bui, et al. Int J Mol Sci. 2026 Jun;27(11). PMC13257352, F1
Automatic matches of the figure's words to Homo sapiens gene names (unchecked): ACSS2, ACLY, FASN, IDH2, IDH1

Caption: De novo lipogenesis pathway. De novo lipogenesis (DNL) integrates glucose, acetate, and glutamine metabolism. Glucose-derived pyruvate generates mitochondrial acetyl-CoA and citrate, which is exported to the cytosol and cleaved by ACLY to produce acetyl-CoA. ACC converts acetyl-CoA to malonyl-CoA, the first committed intermediate, and FASN catalyzes the synthesis of palmitate (C16:0). Palmitate is desaturated by SCD1 to yield monounsaturated FAs for membrane remodeling and lipid storage. Acetate contributes via ACSS2-derived acetyl-CoA, while under hypoxia or impaired citrate export, glutamine-derived α-ketoglutarate fuels lipogenesis through IDH1/2-mediated reductive carboxylation
